AMP biosynthesis via de novo pathway in Rhodopseudomonas palustris (strain ATCC BAA-98 / CGA009)

Class: Purine metabolism

Sub-pathway: AMP from IMP
Step 1 of 2: Adenylosuccinate synthetase, gene purA (RPA4295), UniProt Q6N1V9, EC 6.3.4.4
  IMP + L-aspartate + GTP = N(6)-(1,2-dicarboxyethyl)-AMP + GDP + phosphate + 2 H(+) [RHEA:15753]
  Cofactors: Mg(2+)
  Location: Cytoplasm
  Evidence for the pathway: by sequence model
